RHEA:21224: sphingosine cholinephosphotransferase

Enzyme classification: EC 2.7.8.10, sphingosine cholinephosphotransferase
Equation: CDP-choline + sphing-4-enine = sphing-4-enine-phosphocholine + CMP + H(+)
Left side:
- CDP-choline [CDP-choline(1−)]: CHEBI:58779; formula C14H25N4O11P2, charge -1; SMILES C[N+](C)(C)CCOP(=O)([O-])OP(=O)([O-])OC[C@H]1O[C@@H](n2ccc(N)nc2=O)[C@H](O)[C@@H]1O
- sphing-4-enine [sphingosine(1+)]: CHEBI:57756; formula C18H38NO2, charge 1; SMILES CCCCCCCCCCCCC/C=C/[C@@H](O)[C@@H]([NH3+])CO
Right side:
- sphing-4-enine-phosphocholine [sphingosine-1-phosphocholine(1+)]: CHEBI:58906; formula C23H50N2O5P, charge 1; SMILES CCCCCCCCCCCCC/C=C/[C@@H](O)[C@@H]([NH3+])COP(=O)([O-])OCC[N+](C)(C)C
- CMP [cytidine 5'-monophosphate(2−)]: CHEBI:60377; formula C9H12N3O8P, charge -2; SMILES Nc1ccn([C@@H]2O[C@H](COP(=O)([O-])[O-])[C@@H](O)[C@H]2O)c(=O)n1
- H(+) [hydron]: CHEBI:15378; formula H, charge 1; SMILES [H+]
Reaction SMILES (left to right): C[N+](C)(C)CCOP(=O)([O-])OP(=O)([O-])OC[C@H]1O[C@@H](N2C=CC(N)=NC2=O)[C@H](O)[C@@H]1O.CCCCCCCCCCCCC/C=C/[C@@H](O)[C@@H]([NH3+])CO>>CCCCCCCCCCCCC/C=C/[C@@H](O)[C@@H]([NH3+])COP(=O)([O-])OCC[N+](C)(C)C.NC1=NC(=O)N([C@@H]2O[C@H](COP(=O)([O-])[O-])[C@@H](O)[C@H]2O)C=C1.[H+]
Status: approved, chemically balanced.
Gene Ontology function: GO:0047354 sphingosine cholinephosphotransferase activity
Cross-references: MetaCyc 2.7.8.10-RXN; KEGG R01929

Literature: PMID:5679375
